Pathway: cell wall polysaccharide biosynthesis
Organism: Escherichia coli O157:H7

Class: Cell wall biogenesis

Member: Peptidoglycan L,D-endopeptidase MepK, gene mepK (Z1273), UniProt P0AB08, EC 3.4.-.-
  Cofactors: Zn(2+)
  Function: L,D-endopeptidase that cleaves meso-diaminopimelic acid (mDAP)-mDAP cross-links in peptidoglycan. It works in conjunction with other elongation-specific D,D-endopeptidases to make space for efficient incorporation of nascent peptidoglycan strands into the sacculus and thus enable cell wall expansion.
  Evidence for the pathway: by similarity
Member: Murein DD-endopeptidase MepS/Murein LD-carboxypeptidase, gene mepS (Z3434), UniProt P0AFV6, EC 3.4.-.-, 3.4.17.13
  N-acetyl-D-glucosaminyl-N-acetylmuramoyl-L-alanyl-meso-2,6-diaminoheptanedioyl-D-alanine + H2O = N-acetyl-D-glucosaminyl-N-acetylmuramoyl-L-alanyl-meso-2,6-diaminoheptanedioate + D-alanine [RHEA:48688]
  Location: Cell outer membrane; Lipid-anchor
  Function: A murein DD-endopeptidase with specificity for D-Ala-meso-diaminopimelic acid (mDAP) cross-links. Its role is probably to cleave D-Ala-mDAP cross-links to allow insertion of new glycans and thus cell wall expansion. Functionally redundant with MepM and MepH. Also has weak LD-carboxypeptidase activity on L-mDAP-D-Ala peptide bonds (By similarity).
